Alternative pathway of complement cascade, C3 convertase formation
KEGG network element N01493, Homo sapiens
Type: Reference

## Definition
C3 -> C3H2O -> (C3H2O+CFB) -- CFD -> (C3H2O+Bb)

## Steps
(1) C3 leads to C3H2O (Complement C3(H2O)).
(2) C3H2O leads to (C3H2O+CFB) (Complement C3(H2O)+CFB).
(3) (C3H2O+CFB) is converted or moved to (C3H2O+Bb) (Complement C3(H2O)+Complement factor Bb) by CFD.

## Metabolites
* Complement C3(H2O) (C22539)
* Complement factor Bb (C22540)

## Genes
* C3; complement C3 (GeneID 718)
* CFB; complement factor B (GeneID 629)
* CFD; complement factor D (GeneID 1675)

## Network maps
* Complement cascade (nt06513)

## Pathways
* Complement and coagulation cascades (hsa04610)

## References
* Merle NS et al. Complement System Part I - Molecular Mechanisms of Activation and Regulation. Front Immunol 6:262 (2015) doi:10.3389/fimmu.2015.00262
